N-hydroxyapiosporamide biosynthetic gene cluster (FunBGCs FBGC00512)

Organism: Apiospora montagnei NRRL 25634
Core enzymes: PKS-NRPS

Genes, in cluster order
- apiI (WCQ76530.1; 408 aa, +): SAM-dependent Diels-Alderase ApiI
- apiD (WCQ76531.1; 4101 aa, -): polyketide synthase-nonribosomal peptide synthetase ApiD
- apiC (WCQ76532.1; 383 aa, +): trans-acting enoylreductase ApiC
- apiJ (WCQ76533.1; 556 aa, -): cytochrome P450 monooxygenase ApiJ
- apiH (WCQ76534.1; 720 aa, +): NADH-dependent flavin oxidoreductase ApiH
- apiG (WCQ76535.1; 472 aa, -): major facilitator superfamily transporter ApiG
- apiF (WCQ76536.1; 804 aa, +): transcription factor ApiF
- apiA (WCQ76537.1; 339 aa, -): short-chain dehydrogenase/reductase ApiA
- apiE (WCQ76538.1; 514 aa, +): cytochrome P450 monooxygenase ApiE

References: PMID 36723171, doi:10.1021/jacs.2c12854